Organism: Bacillus halodurans C-125
Source: RegPrecise 3
Regulator type: RNA regulatory element
Size: 2 genes in 2 operons
Method: comparative genomics reconstruction; positions are relative to the first gene's start codon

Regulated operons:
Operon serS
  Element: ACAATGCGTTGAGAG... at -269 (score 139.4)
  serS (BH0024): Seryl-tRNA synthetase (EC 6.1.1.11)
Operon serA
  Element: CTTAAAAACGATGAC... at -397 (score 107.6)
  serA (BH1602): D-3-phosphoglycerate dehydrogenase (EC 1.1.1.95)

Regulon: T-box(Ser) regulon
Biological process: Amino acid metabolism
Effector: Ser-tRNA
Regulator family: RF00230
Regulog: T-box(Ser) - Bacillales
